4-tert-octylphenol
Kryptolebias marmoratus, Comparative Toxicogenomics Database, MeSH C105260

4-tert-octylphenol results in increased expression of mRNA:
- MRAS, RRAS, RRAS2 (PMID 19000778)
- CYP19A1A, CYP19A1B (PMID 16707107)
- GNRHR (PMID 18280221)

4-tert-octylphenol results in decreased expression of mRNA:
- CLOCK (PMID 24726801)
- MGMT (PMID 20965277)

4-tert-octylphenol affects the expression of mRNA:
- TP53 (PMID 17950039)
